Equation: 6-O-methyldeacetylipecoside + H2O = 6-O-methyldeacetylipecoside aglycone + D-glucose
Participants:
- 6-O-methyldeacetylipecoside [6-O-methyl-N-deacetylipecoside(1+)]: CHEBI:229558; formula C26H36NO11, charge 1; SMILES C=C[C@H]1[C@H](O[C@@H]2O[C@H](CO)[C@@H](O)[C@H](O)[C@H]2O)OC=C(C(=O)OC)[C@H]1C[C@H]1[NH2+]CCc2cc(OC)c(O)cc21
- H2O [water]: CHEBI:15377; formula H2O, charge 0; SMILES O
- 6-O-methyldeacetylipecoside aglycone [6-O-methyl-N-deacetylipecoside aglycone(1+)]: CHEBI:229559; formula C20H26NO6, charge 1; SMILES C=C[C@H]1[C@H](O)OC=C(C(=O)OC)[C@H]1C[C@H]1[NH2+]CCc2cc(OC)c(O)cc21
- D-glucose [D-glucopyranose]: CHEBI:4167; formula C6H12O6, charge 0; SMILES OC[C@H]1OC(O)[C@H](O)[C@@H](O)[C@@H]1O
Reaction SMILES (left to right): [H][C@]1(C[C@]2([H])C(C(=O)OC)=CO[C@@H](O[C@@H]3O[C@H](CO)[C@@H](O)[C@H](O)[C@H]3O)[C@]2([H])C=C)[NH2+]CCC2=C1C=C(O)C(OC)=C2.[H]O[H]>>[H][C@]1(C[C@]2([H])C(C(=O)OC)=CO[C@@H](O)[C@]2([H])C=C)[NH2+]CCC2=C1C=C(O)C(OC)=C2.OC[C@H]1OC(O)[C@H](O)[C@@H](O)[C@@H]1O
Status: approved, chemically balanced.

Enzymes curated in Swiss-Prot (1 proteins, 1 organisms):
- Carapichea ipecacuanha (Ipecac) (Callicocca ipecacuanha): GLU1 (B6ZKM3; physiological direction left-to-right; experimental; PMID:18927081)

Literature: PMID:18927081

Enzyme classification: EC 3.2.1.220, ipecoside beta-D-glucosidase
Rhea entry RHEA:78883.
